Left side:
- L-glutamine [L-glutamine zwitterion] (outside): CHEBI:58359; formula C5H10N2O3, charge 0; SMILES NC(=O)CC[C@H]([NH3+])C(=O)[O-]
- chloride (outside): CHEBI:17996; formula Cl, charge -1; SMILES [Cl-]
- 2 x Na(+) [sodium(1+)] (outside): CHEBI:29101; formula Na, charge 1; SMILES [Na+]
Right side:
- L-glutamine [L-glutamine zwitterion] (inside): CHEBI:58359; formula C5H10N2O3, charge 0; SMILES NC(=O)CC[C@H]([NH3+])C(=O)[O-]
- chloride (inside): CHEBI:17996; formula Cl, charge -1; SMILES [Cl-]
- 2 x Na(+) [sodium(1+)] (inside): CHEBI:29101; formula Na, charge 1; SMILES [Na+]
Reaction SMILES (left to right): NC(=O)CC[C@H]([NH3+])C(=O)[O-].[Cl-].[Na+].[Na+]>>NC(=O)CC[C@H]([NH3+])C(=O)[O-].[Cl-].[Na+].[Na+]
Status: approved, transport across a membrane, chemically balanced.

Enzymes curated in Swiss-Prot (2 proteins, 2 organisms):
- Homo sapiens (Human): SLC6A14, Sodium- and chloride-dependent neutral and basic amino acid transporter B(0+) (Q9UN76; experimental; PMID:10446133)
- Mus musculus (Mouse): Slc6a14, Sodium- and chloride-dependent neutral and basic amino acid transporter B(0+) (Q9JMA9; by similarity)

Literature: PMID:21771784, PMID:10446133, PMID:11846403

These participants make up RHEA:71283: L-glutamine(out) + chloride(out) + 2 Na(+)(out) = L-glutamine(in) + chloride(in) + 2 Na(+)(in)
